ADGRF5 (Homo sapiens): relations recorded in Comparative Toxicogenomics Database
Pathway Commons computed the links between genes from records about chemicals. Many just mean that two genes share a chemical or a treatment in the cited papers.

ADGRF5 is affected by 2-palmitoylglycerol [PMID 37199045]; 3-isobutyl-1-methyl-7H-xanthine [PMID 16997883]; 8-Br-cAMP [PMID 16997883]; Arsenic Trioxide [PMID 26705709]; CGP 52608 [PMID 28238834]; N-Nitrosopyrrolidine [PMID 32234424]; aflatoxin B1 [PMID 27153756]; all-trans-retinoic acid [PMID 21934132]; benzo[a]pyrene [PMID 21964900, 27901495, 32234424, 32417428]; clothianidin [PMID 31626844]; cobalt dichloride [PMID 19320972]; dexamethasone [PMID 16997883]; doxorubicin [PMID 29803840]; levonorgestrel [PMID 19074003]; paracetamol [PMID 26690555]; perfluorooctane-1-sulfonic acid [PMID 32588087]; testosterone undecanoate [PMID 19074003]; triadimefon [PMID 26705709]; trichostatin A [PMID 26705709]; valproic acid [PMID 29154799].
ADGRF5 is in a complex with RORA.